Organism: Escherichia coli (strain 55989 / EAEC)

Sub-pathway: glycine from L-threonine
Step 1 of 2: L-threonine 3-dehydrogenase, gene tdh (EC55989_4083), UniProt B7L742, EC 1.1.1.103
  L-threonine + NAD(+) = (2S)-2-amino-3-oxobutanoate + NADH + H(+) [RHEA:13161]
  Cofactors: Zn(2+)
  Location: Cytoplasm
  Function: Catalyzes the NAD(+)-dependent oxidation of L-threonine to 2-amino-3-ketobutyrate.
  Evidence for the pathway: by sequence model

Pathway: L-threonine degradation via oxydo-reductase pathway (amino-acid degradation) in Escherichia coli (strain 55989 / EAEC).
